Production of PA and DGPP by different pathways and interconversion reactions mediated by phosphorylation and dephosphorylation
Phospholipid signaling pathway in Capsicum chinense suspension cells as a key response to consortium infection. María E. Sánchez-Sandoval, et al. BMC Plant Biol. 2021;21:62. PMC7836502, F6

Production of PA and DGPP by different pathways and interconversion reactions mediated by phosphorylation and dephosphorylation. Green denotes phosphorylation reactions, and red denotes dephosphorylation reactions. Other colors indicate key enzymes in these pathways. In the phosphorylation pathway: PI3K or PI4K, phosphatidylinositol 3-kinase or 4-kinase, respectively; PI4P5K, phosphatidylinositol 4-phosphate 5-kinase; PI3P5K, phosphatidylinositol 3-phosphate 5-kinase; ITPK, inositol-tetrakisphosphate 1-kinase; IPK5, inositol-pentakisphosphate 2-kinase and DGK, diacylglycerol kinase. In the dephosphorylation pathway: PAP, phosphatidic acid phosphatase; 5PTase, inositol polyphosphate 5-phosphatase; PI3P phosphatidylinositol 3-phosphatase and PI5P, phosphatidylinositol 5-phosphatase. Key enzymes: PLD, phospholipase D; NPC, nonspecific phospholipase C; PI-PLC, phosphatidylinositol-specific phospholipase C and PLA, phospholipase A. PI, phosphatidylinositol; PIP, phosphatidylinositol phosphate; PIP2, phosphatidylinositol bisphosphate; PIP3, phosphatidylinositol trisphosphate; DAG, diacylglycerol; PA, phosphatidic acid; DGPP, diacylglycerol pyrophosphate; IPx, inositol polyphosphates; PC, phosphatidylcholine; PE, phosphatidylethanolamine; PG, phosphatidylglycerol and PS, phosphatidylserine

Candidate Homo sapiens genes, from OCR of the figure and alias matching: LPA, CA1, CA3, PC, CA9, CA7, CA8, CA12, OCRL, PI3
